# Nsd1, nuclear receptor-binding SET-domain protein 1 (Mus musculus)

Lipid-related gene in the LIPID MAPS Proteome Database (LMP006522). Gene ID 18193. UniProt Q3UL03.

Synonyms: AI528500; KMT3B
Map Location: 13 B1 13
GO function: chromatin binding (IDA); histone methyltransferase activity (IDA); histone-lysine N-methyltransferase activity (IEA); transcription cofactor activity (IDA); zinc ion binding (IEA)
GO process: gastrulation with mouth forming second (IMP); histone methylation (IDA); positive regulation of transcription, DNA-templated (IEA); regulation of transcription, DNA-templated (TAS)
GO component: nucleus (IDA)
Domains: AWS domain; PWWP domain; Post-SET domain; SET domain; Zinc finger, FYVE/PHD-type; Zinc finger, PHD-finger; Zinc finger, PHD-type; Zinc finger, PHD-type, conserved site; Zinc finger, RING-type; Zinc finger, RING/FYVE/PHD-type